Relations of Homo sapiens R3HDM1 in Comparative Toxicogenomics Database, through Pathway Commons
Pathway Commons computed the links between genes from records about chemicals. Many just mean that two genes share a chemical or a treatment in the cited papers.

R3HDM1 has its state changed by AQP7 [PMID 11972053, 32406909]; AQP9 [PMID 11972053, 19341753, 32406909]; AS3MT [PMID 28537708, 32406909]; CTSL [PMID 23968587, 32406909]; GSTO1 [PMID 16930657, 32406909]; OGA; PNP [PMID 12928150, 19248796, 32406909]; SLCO1B1 [PMID 16479312, 32406909].
R3HDM1 is affected by Selenium [PMID 19244175]; Vitamin E [PMID 19244175]; aflatoxin B1 [PMID 30157460]; all-trans-retinoic acid [PMID 33167477]; arsenite(3-) [PMID 32406909]; benzo[a]pyrene [PMID 20064835, 22228805, 27901495]; bisphenol A [PMID 31601247]; cadmium atom [PMID 35301059]; caffeine [PMID 35688186]; cisplatin [PMID 27594783]; copper(II) sulfate [PMID 19549813]; coumarin [PMID 35688186]; dicrotophos [PMID 28302478]; doxorubicin [PMID 29803840]; enzyme inhibitor [PMID 23301498]; fulvestrant [PMID 31601247]; ribonucleotide; valproic acid [PMID 25979313, 29154799].
R3HDM1 is in a complex with G3BP1.